IGHV3-23
Organism: Homo sapiens
Identifier: P01764
Protein name: Immunoglobulin heavy variable 3-23

Regulation collected from pathway and interaction resources:
ARID3A (AT-rich interactive domain-containing protein 3A) acts on IGHV3-23 [SPIKE; PMID 12193717]
FOXP3 (Forkhead box protein P3) regulates transcription of IGHV3-23 [HTRIdb; PMID 20554955]
Transcription factors without a cited paper, each regulates transcription of IGHV3-23: ARID3A [TFe, DoRothEA confidence A]

Intercellular roles and location: cell surface, ecm, extracellular, plasma membrane, secreted